Pathway figure: Gene expression pattern of the P38 MAPK signaling pathway
Paper: Genome-Wide Expression Analysis Reveals Diverse Effects of Acute Nicotine Exposure on Neuronal Function-Related Genes and Pathways. Ju Wang, et al. Front Psychiatry. 2011;2:5. PMC3089989, F2
Possible Homo sapiens genes, matched automatically to the figure's text: TIFA, TRAF2, MAPKAPK2, MAPKAPK3, MAX

Caption: Gene expression pattern of the P38 MAPK signaling pathway. Genes shown in green are down-regulated, whereas those shown in red are induced by acute nicotine treatment. The genes significantly regulated by nicotine are those with closed blue edges. To demonstrate the expression pattern of the pathway, all the genes with expression ratios > 1.1 or <0.90 relative to the controls are also shown. The genes in white with light gray edges are either not regulated by nicotine (expression ratios between 0.9 and 1.1) or were not measured in our analysis. The pathway was drawn by the IPA program.
